# Babesiosis
KEGG disease H01060
Category: Parasitic infectious disease

Babesiosis is a malaria-like infection of red blood cells caused by the protozoan parasite Babesia species. It is a well-recognized veterinary disease in cattle, horses and dogs but recently has gained attention as an emerging zoonotic disease problem. Babesia are transmitted by ixodid ticks and infection of the host leads to anemia, hyperbilirubinuria, hemoglobinuria, and possibly organ failure.

Pathogens
Babesia microti
Babesia divergens
Babesia bovis
Babesia canis
Babesia bigemina
Babesia duncani

Classification
Human diseases in ICD-11 classification > 01 Certain infectious or parasitic diseases > Parasitic diseases > Nonintestinal protozoal diseases > 1F52  Babesiosis
Genome-based classification of infectious diseases > Parasitic infections (protists) > Infections caused by Alveolates

Comment
Vector: Ixodes scapularis [GN:isc]

Cross-references
ICD-11: 1F52
ICD-10: B60.0
MeSH: D001404

References
Vannier E et al. Human babesiosis. Infect Dis Clin North Am 22:469-88, viii-ix (2008) doi:10.1016/j.idc.2008.03.010
Hunfeld KP et al. Babesiosis: recent insights into an ancient disease. Int J Parasitol 38:1219-37 (2008) doi:10.1016/j.ijpara.2008.03.001
Genchi C. Human babesiosis, an emerging zoonosis. Parassitologia 49 Suppl 1:29-31 (2007)
